Reaction: (a-D-mannosyl)2-b-D-mannosyl-N-acetylglucosamine + 2 N-acetyl-D-glucosamine = De-Fuc, reducing GlcNAc removed, de-Sia, de-Gal form of PA6 (w/o peptide linkage) + 2 H2O
Not balanced or not checked.
Compounds:
- (a-D-mannosyl)2-b-D-mannosyl-N-acetylglucosamine (MNXM1103678; chebi:188319), C26H45NO21, charge 0, SMILES CC(=O)N[C@@H]1[C@@H](O)[C@H](O[C@H]2O[C@@H](CO)[C@H](O)[C@@H](O[C@H]3O[C@@H](CO)[C@H](O)[C@@H](O[C@@H]4O[C@@H](CO)[C@H](O)[C@@H](O)[C@H]4O)[C@H]3O)[C@H]2O)[C@@H](CO)O[C@H]1O
- N-acetyl-D-glucosamine (MNXM1105935; chebi:506227), C8H15NO6, charge 0, SMILES CC(=O)N[C@H]1C(O)O[C@H](CO)[C@@H](O)[C@@H]1O
- De-Fuc, reducing GlcNAc removed, de-Sia, de-Gal form of PA6 (w/o peptide linkage) (MNXM11301; biggM:n2m2mn)
- H2O (WATER; mnx:WATER), H2O, charge 0, SMILES [H]O[H]

The same reaction in each source database:
- BiGG: 2 N-Acetyl-D-glucosamine + (alpha-D-mannosyl)2-beta-D-mannosyl-N-acetylglucosamine = 2 H2O H2O + De-Fuc, reducing GlcNAc removed, de-Sia, de-Gal form of PA6 (w/o peptide linkage)

Names: Beta-N-acetylhexosaminidase, lysosomal

Source identifiers: BiGG AHEXASEly
MetaNetX MNXR95629
